Thermodynamics of the reactions of succinate dehydrogenase (EC 1.3.99.1), NIST TECRDB

2 succinate(aq) + O2(aq) = 2 fumarate(aq) + 2 H2O(l)
  Poe M.; Gutfreund H.; Estabrook R.W.; Arch. Biochem. Biophys.; 122 204 (1967). Method: calorimetry. Buffer: phosphate (0.10 mol dm-3) and Tris (0.10 mol dm-3).
  - T 298.15 K, pH 7.4, rating B